Synaptic activity and energy homeostasis
Synaptic Activity and Bioenergy Homeostasis: Implications in Brain Trauma and Neurodegenerative Diseases. Natasha Khatri, et al. Front Neurol. 2013;4:199. PMC3858785, F1

Synaptic activity and energy homeostasis. During synaptic transmission, activation of glutamate receptors allows influx of a large amount of sodium and calcium. Rises in intracellular sodium are rebalanced by the sodium pump powered by ATP consumption. Cellular energy status is sensed by AMPK via a reduced ATP/AMP ratio and CaMKK-dependent calcium signaling, leading to enhanced mitochondria activity and ATP biogenesis. AMPK activity also activates the PI3K/AKT pathway, leading to enhanced glucose uptake by stimulating glucose transporter membrane expression and transport efficiency. Mitochondria are trafficked on microtubules into metabolically demanding synapses by binding to Milton/Miro-mediated kinesin motor complex. In conditions of neurotrauma and neurodegenerative diseases, several aspects of this regulation may be disrupted. During hypoxia, ischemia, and stroke, insufficient ATP levels cause dysfunction of the sodium pump, leading to a loss in membrane potential and neuronal function. AD brains show reduced levels of GLUT3, and both AD and HD brains have a reduced rate of neuronal glucose metabolism. Mouse models of AD and PD show mitochondrial dysfunction along with reduced mitochondrial motility, preventing proper mitochondria delivery to the synapse and leading to decreased energy metabolism. Brains of traumatic injuries show reduced ATP levels and suppressed mitochondrial function.
